Pathway figure: Identifying key genes in milk fat metabolism by weighted gene co-expression network analysis
Paper: Identifying key genes in milk fat metabolism by weighted gene co-expression network analysis. Tong Mu, et al. Sci Rep. 2022;12:6836. PMC9046402, F6

Caption: Localization of the DEs PI4K2A in the phosphatidylinositol and inositol phosphate metabolic pathways. (A) Phosphatidylinositol signaling system; (B) inositol phosphate metabolism; Blue dashed boxes indicate the specific location of the PI4K2A gene and the pathway involved in triglyceride synthesis.
